Data on one enzyme class from the literature (BRENDA)
Natural substrates and products in Siraitia grosvenorii: UDP-alpha-D-glucose + mogrol -> mogroside IE + UDP [Dai 2015, Zhang 2016]
Substrates and products in Siraitia grosvenorii: UDP-alpha-D-glucose + naringenin -> ? [Dai 2015]; UDP-alpha-D-glucose + quercetin -> ? [Dai 2015]
KM in Siraitia grosvenorii: 0.0414 mM for mogrol (at pH 7.2 and 30°C) [Dai 2015]; 0.0547 mM for naringenin (at pH 7.2 and 30°C) [Dai 2015]; 0.0582 mM for quercetin (at pH 7.2 and 30°C) [Dai 2015]
kcat in Siraitia grosvenorii: 0.000411 s-1 for mogrol (at pH 7.2 and 30°C) [Dai 2015]; 0.41 s-1 for quercetin (at pH 7.2 and 30°C) [Dai 2015]; 0.45 s-1 for naringenin (at pH 7.2 and 30°C) [Dai 2015]
kcat/KM in Siraitia grosvenorii: 0.00994 mM-1 s-1 for mogrol (at pH 7.2 and 30°C) [Dai 2015]; 6.88 mM-1 s-1 for quercetin (at pH 7.2 and 30°C) [Dai 2015]; 8.23 mM-1 s-1 for naringenin (at pH 7.2 and 30°C) [Dai 2015]
Source tissue in Siraitia grosvenorii: fruit [Dai 2015]
Subunits in Siraitia grosvenorii: x * 52000, SDS-PAGE [Dai 2015]
Cloning in Siraitia grosvenorii: expressed in Escherichia coli Rosetta-gami (DE3) cells [Dai 2015]
Purification in Siraitia grosvenorii: Ni-NTA agarose column chromatography [Dai 2015]

Enzyme: EC 2.4.1.350: mogroside IE synthase.
Synonyms: mogrol C-3 hydroxyl glycosyltransferase, UDPG1, UGT74AC1
Protein in Siraitia grosvenorii: studied in [Dai 2015, Zhang 2016]
Names used in Siraitia grosvenorii: UGT74AC1 [Dai 2015, Zhang 2016]; mogrol C-3 hydroxyl glycosyltransferase [Zhang 2016]

References:
[Dai 2015] Dai, L.; Liu, C.; Zhu, Y.; Zhang, J.; Men, Y.; Zeng, Y.; Sun, Y. Functional characterization of cucurbitadienol synthase and triterpene glycosyltransferase involved in biosynthesis of mogrosides from Siraitia grosvenorii (2015), Plant Cell Physiol., 56, 1172-1182 .
[Zhang 2016] Zhang, J.; Dai, L.; Yang, J.; Liu, C.; Men, Y.; Zeng, Y.; Cai, Y.; Zhu, Y.; Sun, Y. Oxidation of cucurbitadienol catalyzed by CYP87D18 in the biosynthesis of mogrosides from Siraitia grosvenorii (2016), Plant Cell Physiol., 57, 1000-1007 .